SNR69 (SGD:S000006460)
Organism: Saccharomyces cerevisiae S288C
Type: Gene Ontology causal activity model

Annotated activities:
- SNR69 acts in rRNA methylation [match to sequence model: PMID 10024243]
- SNR69 has rRNA 2'-O-ribose methylation guide activity [match to sequence model: PMID 10024243]
Other statements:
- SNR69 (located in nucleolus) [curator inference: PMID 10024243]
- SNR69 (part of box C/D methylation guide snoRNP complex) [curator inference: PMID 10024243]